Pentose phosphate pathway in Streptococcus pyogenes serotype M4 (strain MGAS10750)

Class: Carbohydrate degradation

Sub-pathway: D-ribose 5-phosphate from D-ribulose 5-phosphate (non-oxidative stage)
Step 1 of 1: Ribose-5-phosphate isomerase A, gene rpiA (MGAS10750_Spy0787), UniProt Q1J737, EC 5.3.1.6
  aldehydo-D-ribose 5-phosphate = D-ribulose 5-phosphate [RHEA:14657]
  Function: Catalyzes the reversible conversion of ribose-5-phosphate to ribulose 5-phosphate.
  Evidence for the pathway: by sequence model

Sub-pathway: D-glyceraldehyde 3-phosphate and beta-D-fructose 6-phosphate from D-ribose 5-phosphate and D-xylulose 5-phosphate (non-oxidative stage)
Step 2 of 3: Transaldolase, gene tal (MGAS10750_Spy1487), UniProt Q1J5E9, EC 2.2.1.2
  D-sedoheptulose 7-phosphate + D-glyceraldehyde 3-phosphate = D-erythrose 4-phosphate + beta-D-fructose 6-phosphate [RHEA:17053]
  Location: Cytoplasm
  Function: Transaldolase involved in the non-oxidative phase in the pentose phosphate pathway. Catalyzes the reversible conversion of sedoheptulose-7-phosphate and D-glyceraldehyde 3-phosphate into erythrose-4-phosphate and beta-D-fructose 6-phosphate. Transaldolase is important for the balance of metabolites in the pentose-phosphate pathway.
  Evidence for the pathway: by sequence model
